Text mining of the figure suggests these Homo sapiens genes: IGF1, IGF1R, IRS1, MTOR, STAT3

Caption: Schematic diagram of the IGF-1R downstream signaling cascades. IGF-1 acts as a ligand to IGF-1R. Autophosphorylation and recruitment of the adaptor proteins IRS-1, IRS-2 and Shc occurs. The interaction of IRS-1 and IRS-2 with IGF-1R induces the activation of PI3K. PI3K converts PIP2 to PIP3, which codes for the activation of AKT and consequently the dis-inhibition of mTOR oncoprotein. In parallel, Shc activation induces the activation of the RAS/RAF/MAPK pathway, which results in activation and phosphorylation of c-Myc transcription factor. Another signaling cascade downstream of IGF-1R is the JAK/STAT pathway, where direct activation of Jak kinases occurs, leading to the activation and phosphorylation of several STAT molecules. The most important of these, STAT3, acts as a transcription factor for numerous oncogenes. IGF-1, insulin-like growth factor 1; IGF-1R, IGF-1 receptor; IRS, insulin receptor substrate; PI3K, phosphatidylinositol 3-kinase; PIP2, phosphatidylinositol 4,5-bisphosphate; PIP3, phosphatidylinositol 3,4,5-trisphosphate; mTOR, mammalian target of rapamycin; MAPK, mitogen-activate protein kinase; JAK, Janus kinase; STAT, signal transducer and activator of transcription.
Paper: MicroRNA-486-5p enhances hepatocellular carcinoma tumor suppression through repression of IGF-1R and its downstream mTOR, STAT3 and c-Myc. Rana Ahmed Youness, et al. Oncol Lett. 2016 Oct;12(4):2567-2573. PMC5038225, Figure 1
Pathway figure: IGF-1R downstream signaling cascades
